superpathway of C28 brassinosteroid biosynthesis (part 2 of 2)

Organism: Arabidopsis thaliana
Source: AraCyc PMN 17

Reaction steps (part 2 of 2):
21. 6-deoxocastasterone + dioxygen + a reduced [NADPH-hemoprotein reductase] => 6α-hydroxy-6-deoxocastasterone + H2O + an oxidized [NADPH-hemoprotein reductase] (EC 1.14.14; RXN-778)
   enzyme: 6-deoxocastasterone 6-oxidase, encoded by CYP85A2 (AT3G30180); evidence: PMID 12529536, 18685225. Note: CYP85A2 is a multi-functional enzyme. First it was found to be a brassinosteroid C-6 oxidase [PMID 12529536]. Using a yeast transformation system, CYP85A2 was found to catalyze multiple steps in brassinosteroid biosynthesis, specifically C-6 oxidation of 6-deoxoteasterone to teasterone, 3-dehydro-6-deoxoteasterone to 3-dehydroteasterone, 6-deoxotyphasterol to typhasterol, and 6-deoxocastasterone to castasterone. CYP85A2 is a stronger C-6 oxidase than its homolog CYP85A1. In addition to be a brassinosteroid C-6 oxidase, CYP85A2 was shown to be a brassinolide synthase catalyzing the last lactonization step in brassinosteroid biosynthesis [PMID 16024588, 15710611]. In a most recent publication [PMID 18685225], CYP85A2 was found to be able to convert teasterone and typhasterol to 7-ox-teasterone and 7-ox-typhasterol respectively. It indicated that CYP85A2 also catalyzes lactonization reactions of teasterone and typhasterol. Both 7-ox-teasterone and 7-ox-typhasterol were detected in Arabidopsis and were found more active than teasterone and typhasterol on stimulating hypocotyl elongation.
   enzyme: 6-deoxocastasterone C6-oxidase, encoded by CYP85A1 (AT5G38970); evidence: PMID 11402205. Note: The biosynthesis of brassinosteroids is branched two parallel pathways, the early and late C-6 oxidation pathways according to the C-6 oxidation status of the compounds. In Arabidopsis, the C-6 oxidation of many brassinosteroids (but not all) is catalyzed by a steroid-6-oxidase encoded by the AtBR6Ox gene. This protein has characteristics of cytochrome P450 (consensus heme-binding sequence, N-terminal hydrophobic anchor-domain to the endoplasmic reticulum) and is designated CYP85A1 [PMID 11402205]. This steroid -6-oxidase has a broad substrate specificity and, when expressed in yeast, can catalyze the conversion of 6-deoxoteasterone to teasterone, 3-dehydro-6-deoxoteasterone to 3-dehydroteasterone, 6-deoxothyphasterol to typhasterol and 6-deoxocastasterone to castasterone [PMID 11402205]. At the time of this review the enzyme has not been purified.
22. 6α-hydroxy-6-deoxocastasterone + a reduced [NADPH-hemoprotein reductase] + dioxygen => castasterone + an oxidized [NADPH-hemoprotein reductase] + H2O (EC 1.14.19; RXN-779)
   enzyme: castasterone synthase, encoded by CYP85A2 (AT3G30180); evidence: PMID 12529536, 18685225. Note: CYP85A2 is a multi-functional enzyme. First it was found to be a brassinosteroid C-6 oxidase [PMID 12529536]. Using a yeast transformation system, CYP85A2 was found to catalyze multiple steps in brassinosteroid biosynthesis, specifically C-6 oxidation of 6-deoxoteasterone to teasterone, 3-dehydro-6-deoxoteasterone to 3-dehydroteasterone, 6-deoxotyphasterol to typhasterol, and 6-deoxocastasterone to castasterone. CYP85A2 is a stronger C-6 oxidase than its homolog CYP85A1. In addition to be a brassinosteroid C-6 oxidase, CYP85A2 was shown to be a brassinolide synthase catalyzing the last lactonization step in brassinosteroid biosynthesis [PMID 16024588, 15710611]. In a most recent publication [PMID 18685225], CYP85A2 was found to be able to convert teasterone and typhasterol to 7-ox-teasterone and 7-ox-typhasterol respectively. It indicated that CYP85A2 also catalyzes lactonization reactions of teasterone and typhasterol. Both 7-ox-teasterone and 7-ox-typhasterol were detected in Arabidopsis and were found more active than teasterone and typhasterol on stimulating hypocotyl elongation.
   enzyme: 6α-hydroxy-castasterone C6-oxidase, encoded by CYP85A1 (AT5G38970); evidence: PMID 11402205. Note: The biosynthesis of brassinosteroids is branched two parallel pathways, the early and late C-6 oxidation pathways according to the C-6 oxidation status of the compounds. In Arabidopsis, the C-6 oxidation of many brassinosteroids (but not all) is catalyzed by a steroid-6-oxidase encoded by the AtBR6Ox gene. This protein has characteristics of cytochrome P450 (consensus heme-binding sequence, N-terminal hydrophobic anchor-domain to the endoplasmic reticulum) and is designated CYP85A1 [PMID 11402205]. This steroid -6-oxidase has a broad substrate specificity and, when expressed in yeast, can catalyze the conversion of 6-deoxoteasterone to teasterone, 3-dehydro-6-deoxoteasterone to 3-dehydroteasterone, 6-deoxothyphasterol to typhasterol and 6-deoxocastasterone to castasterone [PMID 11402205]. At the time of this review the enzyme has not been purified.
23. castasterone + a reduced [NADPH-hemoprotein reductase] + dioxygen => brassinolide + an oxidized [NADPH-hemoprotein reductase] + H2O (EC 1.14.14.180; RXN-720)
   enzyme: brassinolide synthase, encoded by CYP85A2 (AT3G30180); evidence: PMID 12529536, 18685225. Note: CYP85A2 is a multi-functional enzyme. First it was found to be a brassinosteroid C-6 oxidase [PMID 12529536]. Using a yeast transformation system, CYP85A2 was found to catalyze multiple steps in brassinosteroid biosynthesis, specifically C-6 oxidation of 6-deoxoteasterone to teasterone, 3-dehydro-6-deoxoteasterone to 3-dehydroteasterone, 6-deoxotyphasterol to typhasterol, and 6-deoxocastasterone to castasterone. CYP85A2 is a stronger C-6 oxidase than its homolog CYP85A1. In addition to be a brassinosteroid C-6 oxidase, CYP85A2 was shown to be a brassinolide synthase catalyzing the last lactonization step in brassinosteroid biosynthesis [PMID 16024588, 15710611]. In a most recent publication [PMID 18685225], CYP85A2 was found to be able to convert teasterone and typhasterol to 7-ox-teasterone and 7-ox-typhasterol respectively. It indicated that CYP85A2 also catalyzes lactonization reactions of teasterone and typhasterol. Both 7-ox-teasterone and 7-ox-typhasterol were detected in Arabidopsis and were found more active than teasterone and typhasterol on stimulating hypocotyl elongation.
[brassinolide biosynthesis I]
24. 6-deoxotyphasterol + dioxygen + a reduced [NADPH-hemoprotein reductase] => 6-hydroxytyphasterol + H2O + an oxidized [NADPH-hemoprotein reductase] (EC 1.14.14; RXN-4241)
   enzyme: 6-deoxotyphasterol 6-oxidase, encoded by CYP85A2 (AT3G30180); evidence: PMID 12529536, 18685225. Note: CYP85A2 is a multi-functional enzyme. First it was found to be a brassinosteroid C-6 oxidase [PMID 12529536]. Using a yeast transformation system, CYP85A2 was found to catalyze multiple steps in brassinosteroid biosynthesis, specifically C-6 oxidation of 6-deoxoteasterone to teasterone, 3-dehydro-6-deoxoteasterone to 3-dehydroteasterone, 6-deoxotyphasterol to typhasterol, and 6-deoxocastasterone to castasterone. CYP85A2 is a stronger C-6 oxidase than its homolog CYP85A1. In addition to be a brassinosteroid C-6 oxidase, CYP85A2 was shown to be a brassinolide synthase catalyzing the last lactonization step in brassinosteroid biosynthesis [PMID 16024588, 15710611]. In a most recent publication [PMID 18685225], CYP85A2 was found to be able to convert teasterone and typhasterol to 7-ox-teasterone and 7-ox-typhasterol respectively. It indicated that CYP85A2 also catalyzes lactonization reactions of teasterone and typhasterol. Both 7-ox-teasterone and 7-ox-typhasterol were detected in Arabidopsis and were found more active than teasterone and typhasterol on stimulating hypocotyl elongation.
   enzyme: 6-deoxotyphasterol C6-oxidase, encoded by CYP85A1 (AT5G38970); evidence: PMID 11402205. Note: The biosynthesis of brassinosteroids is branched two parallel pathways, the early and late C-6 oxidation pathways according to the C-6 oxidation status of the compounds. In Arabidopsis, the C-6 oxidation of many brassinosteroids (but not all) is catalyzed by a steroid-6-oxidase encoded by the AtBR6Ox gene. This protein has characteristics of cytochrome P450 (consensus heme-binding sequence, N-terminal hydrophobic anchor-domain to the endoplasmic reticulum) and is designated CYP85A1 [PMID 11402205]. This steroid -6-oxidase has a broad substrate specificity and, when expressed in yeast, can catalyze the conversion of 6-deoxoteasterone to teasterone, 3-dehydro-6-deoxoteasterone to 3-dehydroteasterone, 6-deoxothyphasterol to typhasterol and 6-deoxocastasterone to castasterone [PMID 11402205]. At the time of this review the enzyme has not been purified.
   follows step 17
25. 6-hydroxytyphasterol + a reduced [NADPH-hemoprotein reductase] + dioxygen => typhasterol + an oxidized [NADPH-hemoprotein reductase] + H2O (EC 1.14.19; RXN-16171)
   enzyme: 6-hydroxytyphasterol 6-dehydrogenase, encoded by CYP85A2 (AT3G30180); evidence: PMID 12529536, 18685225. Note: CYP85A2 is a multi-functional enzyme. First it was found to be a brassinosteroid C-6 oxidase [PMID 12529536]. Using a yeast transformation system, CYP85A2 was found to catalyze multiple steps in brassinosteroid biosynthesis, specifically C-6 oxidation of 6-deoxoteasterone to teasterone, 3-dehydro-6-deoxoteasterone to 3-dehydroteasterone, 6-deoxotyphasterol to typhasterol, and 6-deoxocastasterone to castasterone. CYP85A2 is a stronger C-6 oxidase than its homolog CYP85A1. In addition to be a brassinosteroid C-6 oxidase, CYP85A2 was shown to be a brassinolide synthase catalyzing the last lactonization step in brassinosteroid biosynthesis [PMID 16024588, 15710611]. In a most recent publication [PMID 18685225], CYP85A2 was found to be able to convert teasterone and typhasterol to 7-ox-teasterone and 7-ox-typhasterol respectively. It indicated that CYP85A2 also catalyzes lactonization reactions of teasterone and typhasterol. Both 7-ox-teasterone and 7-ox-typhasterol were detected in Arabidopsis and were found more active than teasterone and typhasterol on stimulating hypocotyl elongation.
   enzyme: 6-hydroxytyphasterol 6-dehydrogenase, encoded by CYP85A1 (AT5G38970); evidence: PMID 11402205. Note: The biosynthesis of brassinosteroids is branched two parallel pathways, the early and late C-6 oxidation pathways according to the C-6 oxidation status of the compounds. In Arabidopsis, the C-6 oxidation of many brassinosteroids (but not all) is catalyzed by a steroid-6-oxidase encoded by the AtBR6Ox gene. This protein has characteristics of cytochrome P450 (consensus heme-binding sequence, N-terminal hydrophobic anchor-domain to the endoplasmic reticulum) and is designated CYP85A1 [PMID 11402205]. This steroid -6-oxidase has a broad substrate specificity and, when expressed in yeast, can catalyze the conversion of 6-deoxoteasterone to teasterone, 3-dehydro-6-deoxoteasterone to 3-dehydroteasterone, 6-deoxothyphasterol to typhasterol and 6-deoxocastasterone to castasterone [PMID 11402205]. At the time of this review the enzyme has not been purified.
26. 3-dehydro-6-deoxoteasterone + dioxygen + a reduced [NADPH-hemoprotein reductase] => 3-dehydro-6-hydroxyteasterone + H2O + an oxidized [NADPH-hemoprotein reductase] (EC 1.14.14; RXN-11535)
   enzyme: 3-dehydro-6-oxoteasterone 6-oxidase, encoded by CYP85A2 (AT3G30180); evidence: PMID 12529536, 18685225. Note: CYP85A2 is a multi-functional enzyme. First it was found to be a brassinosteroid C-6 oxidase [PMID 12529536]. Using a yeast transformation system, CYP85A2 was found to catalyze multiple steps in brassinosteroid biosynthesis, specifically C-6 oxidation of 6-deoxoteasterone to teasterone, 3-dehydro-6-deoxoteasterone to 3-dehydroteasterone, 6-deoxotyphasterol to typhasterol, and 6-deoxocastasterone to castasterone. CYP85A2 is a stronger C-6 oxidase than its homolog CYP85A1. In addition to be a brassinosteroid C-6 oxidase, CYP85A2 was shown to be a brassinolide synthase catalyzing the last lactonization step in brassinosteroid biosynthesis [PMID 16024588, 15710611]. In a most recent publication [PMID 18685225], CYP85A2 was found to be able to convert teasterone and typhasterol to 7-ox-teasterone and 7-ox-typhasterol respectively. It indicated that CYP85A2 also catalyzes lactonization reactions of teasterone and typhasterol. Both 7-ox-teasterone and 7-ox-typhasterol were detected in Arabidopsis and were found more active than teasterone and typhasterol on stimulating hypocotyl elongation.
   enzyme: 3-dehydro-6-deoxoteasterone 6-oxidase, encoded by CYP85A1 (AT5G38970); evidence: PMID 11402205. Note: The biosynthesis of brassinosteroids is branched two parallel pathways, the early and late C-6 oxidation pathways according to the C-6 oxidation status of the compounds. In Arabidopsis, the C-6 oxidation of many brassinosteroids (but not all) is catalyzed by a steroid-6-oxidase encoded by the AtBR6Ox gene. This protein has characteristics of cytochrome P450 (consensus heme-binding sequence, N-terminal hydrophobic anchor-domain to the endoplasmic reticulum) and is designated CYP85A1 [PMID 11402205]. This steroid -6-oxidase has a broad substrate specificity and, when expressed in yeast, can catalyze the conversion of 6-deoxoteasterone to teasterone, 3-dehydro-6-deoxoteasterone to 3-dehydroteasterone, 6-deoxothyphasterol to typhasterol and 6-deoxocastasterone to castasterone [PMID 11402205]. At the time of this review the enzyme has not been purified.
   follows step 10
27. 3-dehydro-6-hydroxyteasterone + a reduced [NADPH-hemoprotein reductase] + dioxygen => 3-dehydroteasterone + an oxidized [NADPH-hemoprotein reductase] + H2O (EC 1.14.19; RXN-16173)
   enzyme: 3-dehydro-6-hydroxyteasterone 6-dehydrogenase, encoded by CYP85A2 (AT3G30180); evidence: PMID 12529536, 18685225. Note: CYP85A2 is a multi-functional enzyme. First it was found to be a brassinosteroid C-6 oxidase [PMID 12529536]. Using a yeast transformation system, CYP85A2 was found to catalyze multiple steps in brassinosteroid biosynthesis, specifically C-6 oxidation of 6-deoxoteasterone to teasterone, 3-dehydro-6-deoxoteasterone to 3-dehydroteasterone, 6-deoxotyphasterol to typhasterol, and 6-deoxocastasterone to castasterone. CYP85A2 is a stronger C-6 oxidase than its homolog CYP85A1. In addition to be a brassinosteroid C-6 oxidase, CYP85A2 was shown to be a brassinolide synthase catalyzing the last lactonization step in brassinosteroid biosynthesis [PMID 16024588, 15710611]. In a most recent publication [PMID 18685225], CYP85A2 was found to be able to convert teasterone and typhasterol to 7-ox-teasterone and 7-ox-typhasterol respectively. It indicated that CYP85A2 also catalyzes lactonization reactions of teasterone and typhasterol. Both 7-ox-teasterone and 7-ox-typhasterol were detected in Arabidopsis and were found more active than teasterone and typhasterol on stimulating hypocotyl elongation.
   enzyme: 3-dehydro-6-hydroxyteasterone 6-dehydrogenase, encoded by CYP85A1 (AT5G38970); evidence: PMID 11402205. Note: The biosynthesis of brassinosteroids is branched two parallel pathways, the early and late C-6 oxidation pathways according to the C-6 oxidation status of the compounds. In Arabidopsis, the C-6 oxidation of many brassinosteroids (but not all) is catalyzed by a steroid-6-oxidase encoded by the AtBR6Ox gene. This protein has characteristics of cytochrome P450 (consensus heme-binding sequence, N-terminal hydrophobic anchor-domain to the endoplasmic reticulum) and is designated CYP85A1 [PMID 11402205]. This steroid -6-oxidase has a broad substrate specificity and, when expressed in yeast, can catalyze the conversion of 6-deoxoteasterone to teasterone, 3-dehydro-6-deoxoteasterone to 3-dehydroteasterone, 6-deoxothyphasterol to typhasterol and 6-deoxocastasterone to castasterone [PMID 11402205]. At the time of this review the enzyme has not been purified.
28. 6-deoxoteasterone + dioxygen + a reduced [NADPH-hemoprotein reductase] => 6-hydroxyteasterone + H2O + an oxidized [NADPH-hemoprotein reductase] (EC 1.14.14; RXN-11536)
   enzyme: 6-deoxoteasterone 6-oxidase, encoded by CYP85A2 (AT3G30180); evidence: PMID 12529536, 18685225. Note: CYP85A2 is a multi-functional enzyme. First it was found to be a brassinosteroid C-6 oxidase [PMID 12529536]. Using a yeast transformation system, CYP85A2 was found to catalyze multiple steps in brassinosteroid biosynthesis, specifically C-6 oxidation of 6-deoxoteasterone to teasterone, 3-dehydro-6-deoxoteasterone to 3-dehydroteasterone, 6-deoxotyphasterol to typhasterol, and 6-deoxocastasterone to castasterone. CYP85A2 is a stronger C-6 oxidase than its homolog CYP85A1. In addition to be a brassinosteroid C-6 oxidase, CYP85A2 was shown to be a brassinolide synthase catalyzing the last lactonization step in brassinosteroid biosynthesis [PMID 16024588, 15710611]. In a most recent publication [PMID 18685225], CYP85A2 was found to be able to convert teasterone and typhasterol to 7-ox-teasterone and 7-ox-typhasterol respectively. It indicated that CYP85A2 also catalyzes lactonization reactions of teasterone and typhasterol. Both 7-ox-teasterone and 7-ox-typhasterol were detected in Arabidopsis and were found more active than teasterone and typhasterol on stimulating hypocotyl elongation.
   enzyme: 6-deoxoteasterone 6-oxidase, encoded by CYP85A1 (AT5G38970); evidence: PMID 11402205. Note: The biosynthesis of brassinosteroids is branched two parallel pathways, the early and late C-6 oxidation pathways according to the C-6 oxidation status of the compounds. In Arabidopsis, the C-6 oxidation of many brassinosteroids (but not all) is catalyzed by a steroid-6-oxidase encoded by the AtBR6Ox gene. This protein has characteristics of cytochrome P450 (consensus heme-binding sequence, N-terminal hydrophobic anchor-domain to the endoplasmic reticulum) and is designated CYP85A1 [PMID 11402205]. This steroid -6-oxidase has a broad substrate specificity and, when expressed in yeast, can catalyze the conversion of 6-deoxoteasterone to teasterone, 3-dehydro-6-deoxoteasterone to 3-dehydroteasterone, 6-deoxothyphasterol to typhasterol and 6-deoxocastasterone to castasterone [PMID 11402205]. At the time of this review the enzyme has not been purified.
   follows step 9
29. 6-hydroxyteasterone + a reduced [NADPH-hemoprotein reductase] + dioxygen => teasterone + an oxidized [NADPH-hemoprotein reductase] + H2O (EC 1.14.19; RXN-16172)
   enzyme: 6-hydroxyteasterone 6-dehydrogenase, encoded by CYP85A2 (AT3G30180); evidence: PMID 12529536, 18685225. Note: CYP85A2 is a multi-functional enzyme. First it was found to be a brassinosteroid C-6 oxidase [PMID 12529536]. Using a yeast transformation system, CYP85A2 was found to catalyze multiple steps in brassinosteroid biosynthesis, specifically C-6 oxidation of 6-deoxoteasterone to teasterone, 3-dehydro-6-deoxoteasterone to 3-dehydroteasterone, 6-deoxotyphasterol to typhasterol, and 6-deoxocastasterone to castasterone. CYP85A2 is a stronger C-6 oxidase than its homolog CYP85A1. In addition to be a brassinosteroid C-6 oxidase, CYP85A2 was shown to be a brassinolide synthase catalyzing the last lactonization step in brassinosteroid biosynthesis [PMID 16024588, 15710611]. In a most recent publication [PMID 18685225], CYP85A2 was found to be able to convert teasterone and typhasterol to 7-ox-teasterone and 7-ox-typhasterol respectively. It indicated that CYP85A2 also catalyzes lactonization reactions of teasterone and typhasterol. Both 7-ox-teasterone and 7-ox-typhasterol were detected in Arabidopsis and were found more active than teasterone and typhasterol on stimulating hypocotyl elongation.
   enzyme: 6-hydroxyteasterone 6-dehydrogenase, encoded by CYP85A1 (AT5G38970); evidence: PMID 11402205. Note: The biosynthesis of brassinosteroids is branched two parallel pathways, the early and late C-6 oxidation pathways according to the C-6 oxidation status of the compounds. In Arabidopsis, the C-6 oxidation of many brassinosteroids (but not all) is catalyzed by a steroid-6-oxidase encoded by the AtBR6Ox gene. This protein has characteristics of cytochrome P450 (consensus heme-binding sequence, N-terminal hydrophobic anchor-domain to the endoplasmic reticulum) and is designated CYP85A1 [PMID 11402205]. This steroid -6-oxidase has a broad substrate specificity and, when expressed in yeast, can catalyze the conversion of 6-deoxoteasterone to teasterone, 3-dehydro-6-deoxoteasterone to 3-dehydroteasterone, 6-deoxothyphasterol to typhasterol and 6-deoxocastasterone to castasterone [PMID 11402205]. At the time of this review the enzyme has not been purified.
30. campestanol + dioxygen + a reduced electron acceptor => (6α)-hydroxycampestanol + H2O + an oxidized electron acceptor (EC 1.14.99; RXN-713)
   no enzyme is linked to this step in the database
   follows step 7
31. (6α)-hydroxycampestanol + an oxidized electron acceptor => 6-oxocampestanol + a reduced electron acceptor (RXN-714)
   no enzyme is linked to this step in the database
32. 6-oxocampestanol + dioxygen + a reduced [NADPH-hemoprotein reductase] => cathasterone + H2O + an oxidized [NADPH-hemoprotein reductase] (EC 1.14.14.178; RXN-715)
   enzyme: 6-oxocampestanol 22α-hydroxylase, encoded by CYP90B1 (AT3G50660); evidence: PMID 16460510, 11489171, 11319239, 12350224. Note: In Arabidopsis DWF4 encodes a cytochrome P450 monooxygenases described as a steroid 22α hydroxylase [PMID 11489171]. The phenotype of Arabidopsis dwf4 mutant plants, shown to accumulate 22α-hydroxylated precursors, is rescued by feeding of 22α-hydroxylated brassinosteroids to the mutant plants. Similarly, the ectopic overexpression of the DWF4 cDNA [PMID 11489171] increases the levels of 22α-hydroxylated brassinosteroids. Brassinazole, a triazole-type brassinosteroid biosynthesis inhibitor inducing dwarfism in various plant species, was shown to inhibit hydroxylation of brassinosteroids at position C-22 by binding the DWF4 protein. Key notes on the enzyme: Addition of brassinazole to the E.coli-expressed recombinant DWF4 protein induced a type II absorbance shift of the heme Soret band from 416 to 421 nm, indicating that the triazole group of brassinazole directly coordinates with the heme iron of DWF4. The dissociation constant Kd for brassinazole is 1.05 μM [PMID 11319239]. Similarly, the triazole-type fungicide triadimefon was shown to induce a brassinosteroid-deficient phenotype and to bind the DWF4 protein (Kd=2.5 μM) [PMID 12350224]. In both experiments, the recombinant DWF4 proteins was unable to catalyze the conversion of campesterol to its hydroxylated form. The lack of electron-transport system (NADPH-cytochrome P450 reductase, cytochrome b5, NADH- cytochrome b5 reductase) in E.coli was postulated to be the cause of this observation [PMID 12350224, 11319239]. In a recent report, however, the gene was reported to have been expressed in E. coli from which it was partially purified [PMID 16460510]. The recombinant protein was able to catalyze the hydroxylation of a variety of C27, C28 and C29 sterols: cholesterol (C27) was the best substrate, followed by campesterol (C28), while sitosterol (C29) was a poor substrate [PMID 16460510].
33. cathasterone + dioxygen + a reduced [NADPH-hemoprotein reductase] => teasterone + H2O + an oxidized [NADPH-hemoprotein reductase] (EC 1.14.14.147; RXN-716)
   enzyme: 3-epi-6-deoxocathasterone 23-monooxygenase, encoded by CYP90D1 (AT3G13730); evidence: PMID 17138693. Note: CYP90C1 and CYP90D1 were found to be brassinosteroid (BR) C-23 hydroxylases involved in BR biosynthesis. They are functional redundant. Double mutants displayed the characteristic BR-deficient dwarf phenotype which was not seen in neither of the single mutants. CYP90C1 and CYP90D1 were expressed in insect cells, respectively. The recombinant proteins in the microsomal fractions were assayed for substrate specificities and enzyme activities. CYP90C1 and 90D1 exhibited similar enzyme kinetics in the in vitro assays. Both enzymes had much higher activities with substrates 3-epi-6-deoxocathasterone, (22S,24R)-22-hydroxy-5alpha-ergostan-3-one, and (22S,24R)-22-hydroxyergost-4-en-3-one. On the other hand, (22S)-22-hydroxycampesterol and 6-deoxocathasterone were poor substrates. Between the two enzymes, CYP90D1 had lower substrate Kms and higher enzyme efficiencies as measured by Kcat/Km.
   enzyme: 3-epi-6-deoxocathasterone 23-monooxygenase, encoded by CYP90C1 (AT4G36380); evidence: PMID 17138693, 15703058. Note: Two Arabidopsis mutant lines (null alleles) rot3-1 and rot3-4 could only be rescued by exogenous application of castasterone or brassinolide. Moreover, these lines accumulate two brassinolide intermediates: typhasterol and 6-deoxotyphasterol [PMID 15703058]. It was therefore postulated that the product of this gene is likely to be involved in the conversion of TY to CS and 6-deoxo-TY to 6-deoxo-CS. CYP90C1 and CYP90D1 were later found to be brassinosteroid (BR) C-23 hydroxylases involved in BR biosynthesis [PMID 17138693]. They are functional redundant. Double mutants displayed the characteristic BR-deficient dwarf phenotype which was not seen in neither of the single mutants. CYP90C1 and CYP90D1 were expressed in insect cells, respectively. The recombinant proteins in the microsomal fractions were assayed for substrate specificities and enzyme activities. CYP90C1 and 90D1 exhibited similar enzyme kinetics in the in vitro assays. Both enzymes had much higher activities with substrates 3-epi-6-deoxocathasterone, (22S,24R)-22-hydroxy-5alpha-ergostan-3-one, and (22S,24R)-22-hydroxyergost-4-en-3-one. On the other hand, (22S)-22-hydroxycampesterol and 6-deoxocathasterone were poor substrates. Between the two enzymes, CYP90D1 had lower substrate Kms and higher enzyme efficiencies as measured by Kcat/Km.
   enzyme: cathasterone 23α-hydroxylase, encoded by CYP90A1 (AT5G05690); evidence: PMID 8612270
34. teasterone + a reduced [NADPH-hemoprotein reductase] + dioxygen => 3-dehydroteasterone + an oxidized [NADPH-hemoprotein reductase] + H2O (EC 1.14.19.79; RXN-717)
   no enzyme is linked to this step in the database
   follows step 29
35. 3-dehydroteasterone + a reduced electron acceptor => typhasterol + an oxidized electron acceptor (EC 1.1.99; RXN-718)
   no enzyme is linked to this step in the database
   follows step 27
36. typhasterol + dioxygen + a reduced [NADPH-hemoprotein reductase] => castasterone + H2O + an oxidized [NADPH-hemoprotein reductase] (EC 1.14.14; RXN-719)
   enzyme: typhasterol C-23 hydroxylase, encoded by CYP90D1 (AT3G13730); evidence: PMID 17138693. Note: CYP90C1 and CYP90D1 were found to be brassinosteroid (BR) C-23 hydroxylases involved in BR biosynthesis. They are functional redundant. Double mutants displayed the characteristic BR-deficient dwarf phenotype which was not seen in neither of the single mutants. CYP90C1 and CYP90D1 were expressed in insect cells, respectively. The recombinant proteins in the microsomal fractions were assayed for substrate specificities and enzyme activities. CYP90C1 and 90D1 exhibited similar enzyme kinetics in the in vitro assays. Both enzymes had much higher activities with substrates 3-epi-6-deoxocathasterone, (22S,24R)-22-hydroxy-5alpha-ergostan-3-one, and (22S,24R)-22-hydroxyergost-4-en-3-one. On the other hand, (22S)-22-hydroxycampesterol and 6-deoxocathasterone were poor substrates. Between the two enzymes, CYP90D1 had lower substrate Kms and higher enzyme efficiencies as measured by Kcat/Km.
   enzyme: typhasterol C-23 hydroxylase, encoded by CYP90C1 (AT4G36380); evidence: PMID 17138693, 15703058. Note: Two Arabidopsis mutant lines (null alleles) rot3-1 and rot3-4 could only be rescued by exogenous application of castasterone or brassinolide. Moreover, these lines accumulate two brassinolide intermediates: typhasterol and 6-deoxotyphasterol [PMID 15703058]. It was therefore postulated that the product of this gene is likely to be involved in the conversion of TY to CS and 6-deoxo-TY to 6-deoxo-CS. CYP90C1 and CYP90D1 were later found to be brassinosteroid (BR) C-23 hydroxylases involved in BR biosynthesis [PMID 17138693]. They are functional redundant. Double mutants displayed the characteristic BR-deficient dwarf phenotype which was not seen in neither of the single mutants. CYP90C1 and CYP90D1 were expressed in insect cells, respectively. The recombinant proteins in the microsomal fractions were assayed for substrate specificities and enzyme activities. CYP90C1 and 90D1 exhibited similar enzyme kinetics in the in vitro assays. Both enzymes had much higher activities with substrates 3-epi-6-deoxocathasterone, (22S,24R)-22-hydroxy-5alpha-ergostan-3-one, and (22S,24R)-22-hydroxyergost-4-en-3-one. On the other hand, (22S)-22-hydroxycampesterol and 6-deoxocathasterone were poor substrates. Between the two enzymes, CYP90D1 had lower substrate Kms and higher enzyme efficiencies as measured by Kcat/Km.
   follows step 25

Genes (9): BR6OX2, DET2, DWF4, CYP90D1, ROT3, CPD, SAX1, BR6OX1, CYP724A1
